Spry2: innate immunity interactions
Curated in InnateDB. Organism: Mus musculus.

- Spry4 interacts with Spry2 (physical association). anti bait coimmunoprecipitation, fibroblast, embryonic fibroblast cell line, PMID 16339969; affinity chromatography technology, PMID 16339969